7-cyano-7-deazaguanine biosynthesis in Chelativorans sp. (strain BNC1)

Class: Purine metabolism

Member: 7-cyano-7-deazaguanine synthase, gene queC (Meso_4053), UniProt Q11B05, EC 6.3.4.20
  7-carboxy-7-carbaguanine + NH4(+) + 2 ATP => 7-cyano-7-carbaguanine + 2 AMP + 2 diphosphate + 2 H(+) [RHEA:27982]
  7-carboxy-7-carbaguanine + ATP + H(+) => 7-carboxyadenylyl-7-carbaguanine + diphosphate [RHEA:85175]
  7-carboxyadenylyl-7-carbaguanine + NH4(+) => 7-amido-7-carbaguanine + AMP + 2 H(+) [RHEA:85179]
  7-amido-7-carbaguanine + ATP => 7-iminomethyladenylyl-7-carbaguanine + diphosphate [RHEA:85183]
  7-iminomethyladenylyl-7-carbaguanine => 7-cyano-7-carbaguanine + AMP + H(+) [RHEA:85187]
  Cofactors: Zn(2+)
  Function: Catalyzes the ATP-dependent conversion of 7-carboxy-7-deazaguanine (CDG) to 7-cyano-7-deazaguanine (preQ(0)).
  Evidence for the pathway: by sequence model
